Ortholog: Straboviridae capsid vertex protein
KEGG ortholog K26754
Symbol: gp24

[Pathways]
  Virion - Bacteriophages T4 and T7 (map03259)

[Functional classification]
  KEGG Orthology (KO) > Brite Hierarchies > Viral protein families > Viral proteins
  Viral proteins > dsDNA viruses (phages) > Escherichia phage

[References]
  Miller ES et al. Bacteriophage T4 genome. Microbiol Mol Biol Rev 67:86-156, table of contents (2003) doi:10.1128/mmbr.67.1.86-156.2003
  Fokine A et al. Molecular architecture of the prolate head of bacteriophage T4. Proc Natl Acad Sci U S A 101:6003-8 (2004) doi:10.1073/pnas.0400444101
